Organism: Rhizobiales
Source: RegPrecise 3
Regulator type: Transcription factor
Genomes: Rhizobium sp. NGR234 (6 genes); Agrobacterium tumefaciens str. C58 (Cereon) (8 genes); Rhizobium leguminosarum bv. viciae 3841 (6 genes); Mesorhizobium sp. BNC1 (5 genes); Sinorhizobium meliloti 1021 (6 genes); Rhizobium etli CFN 42 (6 genes)
Most common sites: CGTGAAAAGAATTCTTCACG, TCTGAAACGATCTTTTCAGT, ACTGAAAAGATCGTTTCAGA, CGTGAAGAATTCTTTTCACG, AATGAAGAGAAAATTTCAAA, TGTGAAGAATTCTTTTCGTC

Regulated gene orthologs, most conserved first:
- eutR (Transcriptional regulator of ethanolamine utilization, RpiR family): 6 of 6 genomes (NGR_c21480, Atu2145, RL3349, Meso_1872, SMc01602, RHE_CH02889)
- eutA (putative N-formylglutamate amidohydrolase family protein): 6 of 6 genomes (NGR_c21470, Atu2144, RL3348, Meso_1871, SMc01600, RHE_CH02888)
- eutB (glutamine synthetase family protein): 6 of 6 genomes (NGR_c21450, Atu2142, RL3346, Meso_1870, SMc01594, RHE_CH02886)
- eutX (Aldehyde dehydrogenase (EC 1.2.1.3)): 6 of 6 genomes (NGR_c21440, Atu2139, RL3345, Meso_1869, SMc01588, RHE_CH02885)
- eutY (Alcohol dehydrogenase (EC 1.1.1.1)): 6 of 6 genomes (NGR_c21430, Atu2138, RL3344, Meso_1868, SMc01582, RHE_CH02884)
- eutT (Ethanolamine permease, APC family): 5 of 6 genomes (NGR_c21460, Atu2143, RL3347, SMc01597, RHE_CH02887)

Regulog: EutR - Rhizobiales
Biological process: Ethanolamine utilization
Effector: Ethanolamine
Regulator family: RpiR
